ammonium perchlorate
Oryctolagus cuniculus, Comparative Toxicogenomics Database, MeSH C053506

Ammonium perchlorate results in increased expression of mRNA:
- COL1A1, TGFB1, TNF (PMID 20937628)
